GBF1 (Homo sapiens): relations recorded in Comparative Toxicogenomics Database
This database curates links between chemicals and genes. Its gene-to-gene pairs are inferred by rule, often only because both genes are linked to the same chemical, so the cited papers may not show a direct effect.

GBF1 has its state changed by AQP7 [PMID 11972053, 32406909]; AQP9 [PMID 11972053, 19341753, 32406909]; AS3MT [PMID 28537708, 32406909]; CTSL [PMID 23968587, 32406909]; GSTO1 [PMID 16930657, 32406909]; PNP [PMID 12928150, 19248796, 32406909]; SLCO1B1 [PMID 16479312, 32406909].
GBF1 is affected by 2,4-dibromophenyl 2,4,6-tribromophenyl ether [PMID 31675489]; Delta(9)-tetrahydrocannabinol [PMID 29691375]; FR900359 [PMID 37730182]; N(alpha)-methyl-L-tryptophan [PMID 31054353]; aflatoxin B1 [PMID 30157460]; all-trans-retinoic acid [PMID 23724009]; aristolochic acid A [PMID 33212167]; arsenite(3-) [PMID 32406909]; benzo[a]pyrene [PMID 30157460]; bisphenol A [PMID 31675489]; cadmium atom [PMID 35301059]; caffeine [PMID 35688186]; cisplatin [PMID 27594783]; copper(II) oxide [PMID 25470785]; coumarin [PMID 35688186]; cyclosporin A [PMID 25562108]; dicrotophos [PMID 28302478]; ivermectin [PMID 32959892]; methylparaben [PMID 31745603]; quercetin [PMID 21632981, 35688186]; urethane [PMID 28818685].
GBF1 is in a complex with G3BP1.